Type: protein
Organism: Homo sapiens

Curated causal relations that act on it:
RFX complex (complex: RFXAP, RFXANK, RFX5) increases the expression of [this protein] by transcriptional regulation (indirect).
  Evidence (PMID 11258423; in vitro): The RFX complex is comprised of three proteins – RFX5, RFXB, and RFXAP – all of which are required for expression of MHCII genes In our current studies, we have utilized electrophoretic mobility shift assays to characterize the DNA binding of the RFX5(1–330)2•RFXAP•RFXB complex to the proximal regulatory region from the HLA-DRα gene to gain insight into the DNA binding properties of the RFX complex

Regulated entity: HLA-DQA2
Identifier: P01906
Protein name: HLA class II histocompatibility antigen, DQ alpha 2 chain